# L-alanine---[L-alanyl-carrier protein] ligase
EC 6.2.1.67
Class: Ligases > Forming carbon-sulfur bonds > Acid-thiol ligases
Systematic name: L-alanine:[L-alanyl-carrier protein] ligase (AMP-forming)
Also called: ambB (gene name); phsB (gene name)

Reaction:
- ATP + L-alanine + holo-[L-alanyl-carrier protein] = AMP + diphosphate + L-alanyl-[L-alanyl-carrier protein] (overall reaction)
- (1a) ATP + L-alanine = diphosphate + (L-alanyl)adenylate
- (1b) (L-alanyl)adenylate + holo-[L-alanyl-carrier protein] = AMP + L-alanyl-[L-alanyl-carrier protein]

Reactions in KEGG:
- (L-Alanyl)adenylate + Peptidyl-carrier protein <=> AMP + L-Alanyl-[peptidyl-carrier protein] (R12726)
- ATP + L-Alanine + Peptidyl-carrier protein <=> AMP + Diphosphate + L-Alanyl-[peptidyl-carrier protein] (R12727)
- ATP + L-Alanine <=> Diphosphate + (L-Alanyl)adenylate (R12725)

Substrates:
- ATP; L-alanine; holo-[L-alanyl-carrier protein]; (L-alanyl)adenylate

Products:
- AMP; diphosphate; L-alanyl-[L-alanyl-carrier protein]; (L-alanyl)adenylate

Comment:
- The adenylation domain of the enzyme catalyses the activation of L-alanine to (L-alanyl)adenylate, followed by the transfer of the activated compound to the free thiol of a phosphopantetheine arm of a peptidyl-carrier protein domain. The peptidyl-carrier protein domain may be part of the same protein, or of a different protein. This activity is often found as part of a larger non-ribosomal peptide synthase.

Orthologs:
- phosphinothricin tripeptide synthetase phsB (phsB, K12912)
- L-alanine---[L-alanyl-carrier protein] ligase (ambB, K25233)

History:
- EC 6.2.1.67 created 2021

References:
- Schwartz D et al. Phosphinothricin tripeptide synthetases in Streptomyces viridochromogenes Tu494. Antimicrob Agents Chemother 49:4598-607 (2005) PMID:16251301
- Rojas Murcia N et al. The Pseudomonas aeruginosa antimetabolite L -2-amino-4-methoxy-trans-3-butenoic acid (AMB) is made from glutamate and two alanine residues via a thiotemplate-linked tripeptide precursor. Front Microbiol 6:170 (2015) PMID:25814981
